17 reactions in ModelSEED biochemistry, ordered through shared intermediates.

1. rxn00611 | sn-Glycerol-3-phosphate:NAD+ 2-oxidoreductase | NAD + Glycerol-3-phosphate <=> NADH + H+ + Glycerone-phosphate | EC 1.1.1.8, 1.1.1.94; dG'0 5.6 +/- 1.0 kcal/mol (openTECR)
2. rxn00612 | sn-Glycerol-3-phosphate:NADP+ 2-oxidoreductase | NADP + Glycerol-3-phosphate <=> NADPH + H+ + Glycerone-phosphate | EC 1.1.1.94; dG'0 5.5 +/- 1.5 kcal/mol (dGPredictor)
3. rxn19272 | cytidine diphosphoglyceride pyrophosphorylase | CTP + H+ + dipalmitoyl phosphatidate <=> PPi + CDP-1,2-dipalmitoylglycerol | EC 2.7.7.41; dG'0 -3.0 +/- 0.5 kcal/mol (eQuilibrator)
4. rxn20553 | 3-phosphatidyl-1'-glycerol-3'-phosphate synthase | Glycerol-3-phosphate + CDP-1,2-dipalmitoylglycerol <=> CMP + H+ + 1,2-dipalmitoyl-phosphatidylglycerol-phosphate | EC 2.7.8.5
5. rxn36937 | phosphatidylglycerol phosphatase | H2O + 1,2-dipalmitoyl-phosphatidylglycerol-phosphate => Phosphate + 1,2-dihexadecanoyl-sn-glycero-3-phospho-(1'-sn-glycerol) | EC 3.1.3.27; dG'0 -2.9 +/- 0.3 kcal/mol (eQuilibrator)
6. rxn19848 | glycerol phosphate dehydrogenase (nicotinamide adenine dinucleotide (phosphate)) | Glycerol-3-phosphate + NAD-P-OR-NOP <=> H+ + Glycerone-phosphate + NADH-P-OR-NOP | EC 1.1.1.94
7. rxn20527 | RXN-13313.c | H2O + phosphatidylglycerophosphate (1-18:1(9Z), 2-16:1) => Phosphate + 1-18:1-2-16:0-phosphatidylglycerol | EC 3.1.3.27; dG'0 -2.9 +/- 0.3 kcal/mol (eQuilibrator)
8. rxn20934 | acyl-ACP:sn-glycerol-3-phosphate 1-O-acyltransferase | Glycerol-3-phosphate + Acyl-[acyl-carrier protein] <=> ACP + ACYL-SN-GLYCEROL-3P | EC 2.3.1.15
9. rxn16846 | 1-acylglycerol-3-phosphate O-acyltransferase | Acyl-[acyl-carrier protein] + ACYL-SN-GLYCEROL-3P <=> ACP + L-PHOSPHATIDATE | EC 2.3.1.51
10. rxn19270 | cytidine diphosphoglyceride pyrophosphorylase | CTP + H+ + L-PHOSPHATIDATE <=> PPi + CDPDIACYLGLYCEROL | EC 2.7.7.41
11. rxn20547 | 3-phosphatidyl-1'-glycerol-3'-phosphate synthase | Glycerol-3-phosphate + CDPDIACYLGLYCEROL <=> CMP + H+ + L-1-PHOSPHATIDYL-GLYCEROL-P | EC 2.7.8.5
12. rxn20526 | phosphatidylglycerol phosphatase | H2O + L-1-PHOSPHATIDYL-GLYCEROL-P <=> Phosphate + L-1-PHOSPHATIDYL-GLYCEROL | EC 3.1.3.27
13. rxn36659 | cytidine diphosphoglyceride pyrophosphorylase | CTP + H+ + distearoyl phosphatidate <=> PPi + CDP-1,2-dioctadecanoylglycerol | EC 2.7.7.41; dG'0 -3.0 +/- 0.5 kcal/mol (eQuilibrator)
14. rxn36951 | 3-phosphatidyl-1'-glycerol-3'-phosphate synthase | Glycerol-3-phosphate + CDP-1,2-dioctadecanoylglycerol <=> CMP + H+ + phosphatidylglycerophosphate (dioctadecanoyl, n-C18:0) | EC 2.7.8.5
15. rxn36936 | phosphatidylglycerol phosphatase | H2O + phosphatidylglycerophosphate (dioctadecanoyl, n-C18:0) => Phosphate + phosphatidylglycerol (dioctadecanoyl, n-C18:0) | EC 3.1.3.27; dG'0 -2.9 +/- 0.3 kcal/mol (eQuilibrator)
16. rxn36938 | phosphatidylglycerol phosphatase | H2O + Phosphatidylglycerophosphate (dihexadec-9-enoyl, n-C16:1) => Phosphate + phosphatidylglycerol (dihexadec-9-enoyl, n-C16:1) | EC 3.1.3.27; dG'0 -2.9 +/- 0.3 kcal/mol (eQuilibrator)
17. rxn45303 | unnamed reaction | Glycerol-3-phosphate + Acyl-[acyl-carrier protein] <=> ACP

Name of this MetaCyc pathway: phosphatidylglycerol biosynthesis I (plastidic)
Classes: Phosphatidylglycerol Biosynthesis; Phospholipid Biosynthesis; Fatty Acid and Lipid Biosynthesis
Contained in: superpathway of phospholipid biosynthesis I (bacteria); superpathway of phospholipid biosynthesis II (plants)
Contains: CDP-diacylglycerol biosynthesis II